Xrn1p and Rat1p are deNADding enzymes
Organism: Saccharomyces cerevisiae S288C
Type: Gene Ontology causal activity model
Gene products: RAT1, XRN1

Activities:
1. 5'-3' RNA exonuclease activity, enabled by XRN1 [direct assay, mutant phenotype: PMID 1979303, PMID 3545079]
   occurs in: cytoplasm [PMID 23706738]
   part of: NAD-cap decapping [PMID 35173156]

2. 5'-3' RNA exonuclease activity, enabled by RAT1 [direct assay: PMID 8417335]
   part of: NAD-cap decapping [PMID 35173156]